# Cobalamin regulon

Organism: Pelodictyon phaeoclathratiforme BU-1
Source: RegPrecise 3
Regulator type: RNA regulatory element
Size: 12 genes in 2 operons
Method: comparative genomics reconstruction; positions are relative to the first gene's start codon

Regulated operons:
- btuB7-bluB-cbiP-cobD-cbiB-pduO-btuC-btuD-PF01261. Element: GTTCTTTCGTCGTAG... at -512 (score 75). Genes: btuB7 (Ppha_1262): Outer membrane vitamin B12 receptor BtuB; bluB (Ppha_1263): Cob(II)yrinic acid a,c-diamide reductase; cbiP (Ppha_1264): Cobyric acid synthase; cobD (Ppha_1265): L-threonine 3-O-phosphate decarboxylase (EC 4.1.1.81); cbiB (Ppha_1266): Adenosylcobinamide-phosphate synthase; pduO (Ppha_1267): Cob(I)alamin adenosyltransferase PduO (EC 2.5.1.17); btuC (Ppha_1268): Vitamin B12 ABC transporter, permease component BtuC; btuD (Ppha_1269): Vitamin B12 ABC transporter, ATPase component BtuD; PF01261 (Ppha_1270): Xylose isomerase domain protein TIM barrel.
- Ppha_2623-nrdD-nrdG. Element: TTTTTTACTGATGAA... at -326 (score 100.1). Genes: Ppha_2623: Hypothetical protein; nrdD (Ppha_2622): Ribonucleotide reductase of class III (anaerobic), large subunit (EC 1.17.4.2); nrdG (Ppha_2621): Ribonucleotide reductase of class III (anaerobic), activating protein (EC 1.97.1.4).

Biological process: Cobalamin biosynthesis
Effector: Adenosylcobalamin
Regulator family: RF00174
Regulog: Cobalamin - Chlorobiales
